Smpd3 (Sphingomyelin phosphodiesterase 3, Q9JJY3), Mus musculus
============================================================

Lipid metabolism enzyme curated in SwissLipids (SLP:000000215). Curated reactions: 4.

1. H2O + Sphingomyelin (d18:1(4E)) => Ceramide (d18:1(4E)) + H+ + choline phosphate (RHEA:19254)
2. H2O + N-(15Z-tetracosenoyl)-sphing-4-enine-1-phosphocholine => H+ + choline phosphate + N-(15Z-tetracosenoyl)-sphing-4-enine (RHEA:45321)
3. H2O + N-(tetracosanoyl)-sphing-4-enine-1-phosphocholine => H+ + N-(tetracosanoyl)-sphing-4-enine + choline phosphate (RHEA:45325)
4. N-(hexadecanoyl)-sphing-4-enine-1-phosphocholine + H2O => H+ + choline phosphate + N-(hexadecanoyl)-sphing-4-enine (RHEA:45645)